Compound: Glucagon
KEGG compound C01501

Properties:
  Formula: C153H225N43O49S
  Exact mass: 3480.6157
  Mol weight: 3482.75
  Sequence: His Ser Gln Gly Thr Phe Thr Ser Asp Tyr Ser Lys Tyr Leu Asp Ser Arg Arg Ala Gln Asp Phe Val Gln Trp Leu Met Asn Thr
  Type: Peptide
  Organism: Homo sapiens

Classification:
  Compounds with biological roles > Hormones and transmitters > Peptide hormones > Glucagon
  Bioactive peptides > Pancreatic peptides > Glucagon

Comment:
  Glucagon is a single-chain polypeptide that contains 29 amino acid residues.
  Same as: D00116

Cross-references:
  CAS: 9007-92-5
  PubChem: 4670
  ChEBI: 5391
  NIKKAJI: J9.063H
